Organism: Shewanella sp. (strain MR-7)

Sub-pathway: D-glycero-alpha-D-manno-heptose 7-phosphate and D-glycero-beta-D-manno-heptose 7-phosphate from sedoheptulose 7-phosphate
Step 1 of 1: Phosphoheptose isomerase, gene gmhA (Shewmr7_0259), UniProt Q0I041, EC 5.3.1.28
  2 D-sedoheptulose 7-phosphate = D-glycero-alpha-D-manno-heptose 7-phosphate + D-glycero-beta-D-manno-heptose 7-phosphate [RHEA:27489]
  Cofactors: Zn(2+)
  Location: Cytoplasm
  Evidence for the pathway: by sequence model

Pathway: D-glycero-D-manno-heptose 7-phosphate biosynthesis (carbohydrate biosynthesis) in Shewanella sp. (strain MR-7).
